Reaction catalysed:
- GTP + AH2 + S-adenosyl-L-methionine = (8S)-3',8-cyclo-7,8-dihydroguanosine 5'-triphosphate + 5'-deoxyadenosine + L-methionine + A + H(+)
Rhea reactions: GTP + AH2 + S-adenosyl-L-methionine = (8S)-3',8-cyclo-7,8-dihydroguanosine 5'-triphosphate + 5'-deoxyadenosine + L-methionine + A + H(+) (RHEA:49576)
Cofactors recorded on its proteins: [4Fe-4S] cluster (277)
Pathways recorded on its proteins:
- Cofactor biosynthesis; molybdopterin biosynthesis (277)

Swiss-Prot proteins (277 in 271 organisms):
- Acaryochloris marina (strain MBIC 11017): moaA (B0CDZ6)
- Acidothermus cellulolyticus (strain ATCC 43068 / DSM 8971 / 11B): moaA (A0LVG0)
- Actinobacillus pleuropneumoniae serotype 3 (strain JL03): moaA (B0BNX2)
- Actinobacillus pleuropneumoniae serotype 5b (strain L20): moaA (A3N054)
- Actinobacillus pleuropneumoniae serotype 7 (strain AP76): moaA (B3GXC5)
- Actinobacillus succinogenes (strain ATCC 55618 / DSM 22257 / CCUG 43843 / 130Z): moaA (A6VPY2)
- Aeromonas hydrophila subsp. hydrophila (strain ATCC 7966 / DSM 30187 / BCRC 13018 / CCUG 14551 / JCM 1027 / KCTC 2358 / NCIMB 9240 / NCTC 8049): moaA (A0KIL8)
- Aeropyrum pernix (strain ATCC 700893 / DSM 11879 / JCM 9820 / NBRC 100138 / K1): moaA (Q9YEV3)
- Agrobacterium fabrum (strain C58 / ATCC 33970) (Agrobacterium tumefaciens (strain C58)): moaA (Q8UER0)
- Aliarcobacter butzleri (strain RM4018) (Arcobacter butzleri): moaA (A8ERS0)
- Alkaliphilus metalliredigens (strain QYMF): moaA (A6TVF9)
- Alkaliphilus oremlandii (strain OhILAs) (Clostridium oremlandii (strain OhILAs)): moaA (A8MLW5)
- Aquifex aeolicus (strain VF5): moaA (O67929)
- Arabidopsis thaliana (Mouse-ear cress): CNX2 (Q39055)
- Archaeoglobus fulgidus (strain ATCC 49558 / DSM 4304 / JCM 9628 / NBRC 100126 / VC-16): moaA (O28273)
- Bacillus anthracis (strain CDC 684 / NRRL 3495): moaA (C3LA56)
- Bacillus cytotoxicus (strain DSM 22905 / CIP 110041 / 391-98 / NVH 391-98): moaA (A7GU01)
- Bacillus licheniformis (strain ATCC 14580 / DSM 13 / JCM 2505 / CCUG 7422 / NBRC 12200 / NCIMB 9375 / NCTC 10341 / NRRL NRS-1264 / Gibson 46): moaA (Q65DY5)
- Bacillus subtilis (strain 168): moaA (P39757)
- Bacillus velezensis (strain DSM 23117 / BGSC 10A6 / LMG 26770 / FZB42) (Bacillus amyloliquefaciens subsp. plantarum): moaA (A7Z9P0)
- Bombyx mori (Silk moth): MOCS1 (A0A1L7NVA6)
- Bos taurus (Bovine): MOCS1 (Q1JQD7)
- Bradyrhizobium diazoefficiens (strain JCM 10833 / BCRC 13528 / IAM 13628 / NBRC 14792 / USDA 110): moaA (Q89NT2)
- Brevibacillus brevis (strain 47 / JCM 6285 / NBRC 100599): moaA (C0Z9B3)
- Brucella abortus (strain 2308): moaA (Q2YNT7)
- Brucella abortus (strain S19): moaA (B2S5I1)
- Brucella abortus biovar 1 (strain 9-941): moaA (Q57DG3)
- Brucella canis (strain ATCC 23365 / NCTC 10854 / RM-666): moaA (A9MAX5)
- Brucella melitensis biotype 1 (strain ATCC 23456 / CCUG 17765 / NCTC 10094 / 16M): moaA (Q8YGY6)
- Brucella melitensis biotype 2 (strain ATCC 23457): moaA (C0RIT4)
- Brucella ovis (strain ATCC 25840 / 63/290 / NCTC 10512): moaA (A5VQC9)
- Brucella suis (strain ATCC 23445 / NCTC 10510): moaA (B0CLT0)
- Brucella suis biovar 1 (strain 1330): moaA (Q8G0X4)
- Caenorhabditis elegans: moc-5 (Q20624)
- Campylobacter concisus (strain 13826): moaA (A7ZB87)
- Campylobacter curvus (strain 525.92): moaA (A7GWA5)
- Campylobacter fetus subsp. fetus (strain 82-40): moaA (A0RMJ2)
- Campylobacter jejuni (strain RM1221): moaA (Q5HX04)
- Campylobacter jejuni subsp. doylei (strain ATCC BAA-1458 / RM4099 / 269.97): moaA (A7H1N9)
- Campylobacter jejuni subsp. jejuni serotype O:2 (strain ATCC 700819 / NCTC 11168): moaA (Q9PIW6)
- Campylobacter jejuni subsp. jejuni serotype O:23/36 (strain 81-176): moaA (A1VXP5)
- Campylobacter jejuni subsp. jejuni serotype O:6 (strain 81116 / NCTC 11828): moaA (A8FJX0)
- Campylobacter lari (strain RM2100 / D67 / ATCC BAA-1060): moaA (B9KDV3)
- Carboxydothermus hydrogenoformans (strain ATCC BAA-161 / DSM 6008 / Z-2901): moaA (Q3ADX8)
- Caulobacter vibrioides (strain ATCC 19089 / CIP 103742 / CB 15) (Caulobacter crescentus): moaA (Q9AC48)
- Chlorobaculum tepidum (strain ATCC 49652 / DSM 12025 / NBRC 103806 / TLS) (Chlorobium tepidum): moaA (P59038)
- Clostridium acetobutylicum (strain ATCC 824 / DSM 792 / JCM 1419 / IAM 19013 / LMG 5710 / NBRC 13948 / NRRL B-527 / VKM B-1787 / 2291 / W): moaA (Q97HL8)
- Clostridium botulinum (strain 657 / Type Ba4): moaA (C3KXJ8)
- Clostridium botulinum (strain ATCC 19397 / Type A): moaA (A7FUZ6)
- Clostridium botulinum (strain Hall / ATCC 3502 / NCTC 13319 / Type A): moaA (A5I365)
- Clostridium botulinum (strain Kyoto / Type A2): moaA (C1FPG7)
- Clostridium botulinum (strain Langeland / NCTC 10281 / Type F): moaA (A7GEQ5)
- Clostridium botulinum (strain Loch Maree / Type A3): moaA (B1KU20)
- Clostridium botulinum (strain Okra / Type B1): moaA (B1IN35)
- Clostridium perfringens (strain 13 / Type A): moaA (Q9WX96)
- Clostridium perfringens (strain ATCC 13124 / DSM 756 / JCM 1290 / NCIMB 6125 / NCTC 8237 / Type A): moaA (Q0TPG6)
- Clostridium perfringens (strain SM101 / Type A): moaA (Q0SS32)
- Corynebacterium glutamicum (strain ATCC 13032 / DSM 20300 / JCM 1318 / BCRC 11384 / CCUG 27702 / LMG 3730 / NBRC 12168 / NCIMB 10025 / NRRL B-2784 / 534): moaA (Q8NR60)
- Corynebacterium glutamicum (strain R): moaA (A4QDF8)
- Crocosphaera subtropica (strain ATCC 51142 / BH68) (Cyanothece sp. (strain ATCC 51142)): moaA (B1X0G3)
- Cronobacter sakazakii (strain ATCC BAA-894) (Enterobacter sakazakii): moaA (A7MJ10)
- Cyanothece sp. (strain PCC 7425 / ATCC 29141): moaA (B8HWW4)
- Desulforamulus reducens (strain ATCC BAA-1160 / DSM 100696 / MI-1) (Desulfotomaculum reducens): moaA (A4J6S5)
- Dictyostelium discoideum (Social amoeba): mocs1 (Q54NM6)
- Dinoroseobacter shibae (strain DSM 16493 / NCIMB 14021 / DFL 12): moaA (A8LIR8)
- Drosophila melanogaster (Fruit fly): Mocs1 (Q8IQF1)
- Ectopseudomonas mendocina (strain ymp) (Pseudomonas mendocina): moaA (A4XW05)
- Edwardsiella ictaluri (strain 93-146): moaA (C5B7H2)
- Erythrobacter litoralis (strain HTCC2594): moaA (Q2NCE3)
- Escherichia coli (strain 55989 / EAEC): moaA (B7LC63)
- Escherichia coli (strain K12 / DH10B): moaA (B1X7B1)
- Escherichia coli (strain K12 / MC4100 / BW2952): moaA (C4ZXV3)
- Escherichia coli (strain K12): moaA (P30745)
- Escherichia coli (strain SE11): moaA (B6I7T6)
- Escherichia coli (strain SMS-3-5 / SECEC): moaA (B1LM72)
- Escherichia coli O127:H6 (strain E2348/69 / EPEC): moaA (B7ULX8)
- Escherichia coli O139:H28 (strain E24377A / ETEC): moaA (A7ZJJ0)
- Escherichia coli O157:H7: moaA (P65383)
- Escherichia coli O157:H7 (strain EC4115 / EHEC): moaA (B5YRM0)
- Escherichia coli O17:K52:H18 (strain UMN026 / ExPEC): moaA (B7NA81)
- Escherichia coli O45:K1 (strain S88 / ExPEC): moaA (B7MGN9)
- Escherichia coli O6:H1 (strain CFT073 / ATCC 700928 / UPEC): moaA (P65382)
- Escherichia coli O7:K1 (strain IAI39 / ExPEC): moaA (B7NNL1)
- Escherichia coli O8 (strain IAI1): moaA (B7M753)
- Escherichia coli O81 (strain ED1a): moaA (B7MQN5)
- Escherichia coli O9:H4 (strain HS): moaA (A7ZY37)
- Escherichia fergusonii (strain ATCC 35469 / DSM 13698 / CCUG 18766 / IAM 14443 / JCM 21226 / LMG 7866 / NBRC 102419 / NCTC 12128 / CDC 0568-73): moaA (B7LJY1)
- Geobacter sulfurreducens (strain ATCC 51573 / DSM 12127 / PCA): moaA (Q747W9)
- Gloeobacter violaceus (strain ATCC 29082 / PCC 7421): moaA (Q7NCF5)
- Haemophilus ducreyi (strain 35000HP / ATCC 700724): moaA (Q7VLN1)
- Haemophilus influenzae (strain 86-028NP): moaA (Q4QJR9)
- Haemophilus influenzae (strain ATCC 51907 / DSM 11121 / KW20 / Rd): moaA (P45311)
- Haemophilus influenzae (strain PittEE): moaA (A5UBK4)
- Haemophilus influenzae (strain PittGG): moaA (A5UFB4)
- Halalkalibacterium halodurans (strain ATCC BAA-125 / DSM 18197 / FERM 7344 / JCM 9153 / C-125) (Bacillus halodurans): moaA (Q9K9W9)
- Halobacterium salinarum (strain ATCC 29341 / DSM 671 / R1): moaA (B0R2L5)
- Halobacterium salinarum (strain ATCC 700922 / JCM 11081 / NRC-1) (Halobacterium halobium): moaA (Q9HST4)
- Haloquadratum walsbyi (strain DSM 16790 / HBSQ001): moaA (Q18G49)
- Helicobacter pylori (strain ATCC 700392 / 26695) (Campylobacter pylori): moaA (P56414)
- Helicobacter pylori (strain HPAG1): moaA (Q1CTA2)
- Helicobacter pylori (strain J99 / ATCC 700824) (Campylobacter pylori J99): moaA (Q9ZL75)
- Helicobacter pylori (strain P12): moaA (B6JM01)
- Heliobacterium modesticaldum (strain ATCC 51547 / Ice1): moaA (B0TI16)
- Homo sapiens (Human): MOCS1 (Q9NZB8)
- Hydrogenovibrio crunogenus (strain DSM 25203 / XCL-2) (Thiomicrospira crunogena): moaA (Q31JB9)
- Klebsiella pneumoniae subsp. pneumoniae (strain ATCC 700721 / MGH 78578): moaA (A6T6M5)
- Klebsiella variicola (strain 342) (Klebsiella pneumoniae): moaA (B5XYW6)
- Lactiplantibacillus plantarum (strain ATCC BAA-793 / NCIMB 8826 / WCFS1) (Lactobacillus plantarum): moaA (Q88WY1)
- Limosilactobacillus fermentum (strain NBRC 3956 / LMG 18251) (Lactobacillus fermentum): moaA (B2GCN4)
- Listeria innocua serovar 6a (strain ATCC BAA-680 / CLIP 11262): moaA (Q92CY2)
- Listeria monocytogenes serotype 4b (strain CLIP80459): moaA (C1L1W8)
- Listeria monocytogenes serotype 4b (strain F2365): moaA (Q721B9)
- Listeria monocytogenes serovar 1/2a (strain ATCC BAA-679 / EGD-e): moaA (Q8Y870)
- Listeria welshimeri serovar 6b (strain ATCC 35897 / DSM 20650 / CCUG 15529 / CIP 8149 / NCTC 11857 / SLCC 5334 / V8): moaA (A0AHG0)
- Magnetococcus marinus (strain ATCC BAA-1437 / JCM 17883 / MC-1): moaA (A0L7R4)
- Mannheimia succiniciproducens (strain KCTC 0769BP / MBEL55E): moaA (Q65TT2)
- Maridesulfovibrio salexigens (strain ATCC 14822 / DSM 2638 / NCIMB 8403 / VKM B-1763) (Desulfovibrio salexigens): moaA (C6C060)
- Marinobacter nauticus (strain ATCC 700491 / DSM 11845 / VT8) (Marinobacter aquaeolei): moaA (A1U578)
- Mesorhizobium japonicum (strain LMG 29417 / CECT 9101 / MAFF 303099) (Mesorhizobium loti (strain MAFF 303099)): moaA (Q98MK6)
- Metallosphaera sedula (strain ATCC 51363 / DSM 5348 / JCM 9185 / NBRC 15509 / TH2): moaA (A4YH62)
- Methanocaldococcus jannaschii (strain ATCC 43067 / DSM 2661 / JAL-1 / JCM 10045 / NBRC 100440) (Methanococcus jannaschii): moaA (Q58234)
- Methanocella arvoryzae (strain DSM 22066 / NBRC 105507 / MRE50): moaA (Q0W3L5)
- Methanococcus aeolicus (strain ATCC BAA-1280 / DSM 17508 / OCM 812 / Nankai-3): moaA (A6UX30)
- Methanococcus maripaludis (strain C5 / ATCC BAA-1333): moaA (A4FYQ8)
- Methanococcus maripaludis (strain C6 / ATCC BAA-1332): moaA (A9A661)
- Methanococcus maripaludis (strain C7 / ATCC BAA-1331): moaA (A6VJM2)
- Methanococcus maripaludis (strain DSM 14266 / JCM 13030 / NBRC 101832 / S2 / LL): moaA (Q6LZQ3)
- Methanococcus vannielii (strain ATCC 35089 / DSM 1224 / JCM 13029 / OCM 148 / SB): moaA (A6US67)
- Methanopyrus kandleri (strain AV19 / DSM 6324 / JCM 9639 / NBRC 100938): moaA (Q8TV60)
- Methanosarcina acetivorans (strain ATCC 35395 / DSM 2834 / JCM 12185 / C2A): moaA (Q8TUG2)
- Methanosarcina mazei (strain ATCC BAA-159 / DSM 3647 / Goe1 / Go1 / JCM 11833 / OCM 88) (Methanosarcina frisia): moaA (Q8PX29)
- Methanothermobacter marburgensis (strain ATCC BAA-927 / DSM 2133 / JCM 14651 / NBRC 100331 / OCM 82 / Marburg) (Methanobacterium thermoautotrophicum): moaA (Q50746)
- Methanothermobacter thermautotrophicus (strain ATCC 29096 / DSM 1053 / JCM 10044 / NBRC 100330 / Delta H) (Methanobacterium thermoautotrophicum): moaA (O27593)
- Microcystis aeruginosa (strain NIES-843 / IAM M-2473): moaA (B0JNC2)
- Moorella thermoacetica (strain ATCC 39073 / JCM 9320): moaA (Q2RGL2)
- Mus musculus (Mouse): Mocs1 (Q5RKZ7)
- Mycobacterium bovis (strain ATCC BAA-935 / AF2122/97): moaA1 (Q7TX84), moaA2 (P65385), moaA3 (P62588)
- Mycobacterium marinum (strain ATCC BAA-535 / M): moaA (B2HFA4)
- Mycobacterium sp. (strain JLS): moaA (A3Q648)
- Mycobacterium sp. (strain KMS): moaA (A1ULP7)
- Mycobacterium sp. (strain MCS): moaA (Q1B3F3)
- Mycobacterium tuberculosis (strain ATCC 25618 / H37Rv): moaA1 (P9WJS3), moaA2 (P9WJS1)
- Mycobacterium tuberculosis (strain CDC 1551 / Oshkosh): moaA1 (P9WJS2), moaA2 (P9WJS0), moaA3 (P62589)
- Mycobacterium ulcerans (strain Agy99): moaA (A0PKZ7)
- Mycolicibacterium smegmatis (strain ATCC 700084 / mc(2)155) (Mycobacterium smegmatis): moaA (A0R443)
- Nautilia profundicola (strain ATCC BAA-1463 / DSM 18972 / AmH): moaA (B9L851)
- Nitratiruptor sp. (strain SB155-2): moaA (A6Q5D0)
- Nitrobacter hamburgensis (strain DSM 10229 / NCIMB 13809 / X14): moaA (Q1QN98)
- Nitrobacter winogradskyi (strain ATCC 25391 / DSM 10237 / CIP 104748 / NCIMB 11846 / Nb-255): moaA (Q3STB0)
- Nostoc punctiforme (strain ATCC 29133 / PCC 73102): moaA (B2J1M7)
- Nostoc sp. (strain PCC 7120 / SAG 25.82 / UTEX 2576): moaA (Q8YQG6)
- Ogataea parapolymorpha (strain ATCC 26012 / BCRC 20466 / JCM 22074 / NRRL Y-7560 / DL-1) (Yeast) (Hansenula polymorpha): CNX1 (W1Q7S6)
- Paenarthrobacter nicotinovorans (Arthrobacter nicotinovorans): moaA (Q44118)
- Paracoccus denitrificans (strain Pd 1222): moaA (A1B4A2)
- Parasynechococcus marenigrum (strain WH8102): moaA (Q7U3H2)
- Pasteurella multocida (strain Pm70): moaA (Q9CN21)
- Pectobacterium atrosepticum (strain SCRI 1043 / ATCC BAA-672) (Erwinia carotovora subsp. atroseptica): moaA (Q6D3C7)
- Pelotomaculum thermopropionicum (strain DSM 13744 / JCM 10971 / SI): moaA (A5CYZ0)
- Peptoclostridium acidaminophilum (Eubacterium acidaminophilum): moaA (Q93KD1)
- Petrotoga mobilis (strain DSM 10674 / SJ95): moaA (A9BF51)
- Photorhabdus laumondii subsp. laumondii (strain DSM 15139 / CIP 105565 / TT01) (Photorhabdus luminescens subsp. laumondii): moaA (Q7N6P6)
- Picosynechococcus sp. (strain ATCC 27264 / PCC 7002 / PR-6) (Agmenellum quadruplicatum): moaA (B1XLR4)
- Pseudomonas aeruginosa (strain ATCC 15692 / DSM 22644 / CIP 104116 / JCM 14847 / LMG 12228 / 1C / PRS 101 / PAO1): moaA1 (Q9HXD6), moaA2 (Q9I3K7)
- Pseudomonas entomophila (strain DSM 28517 / CCUG 61470 / CECT 7985 / L48): moaA (Q1I6J5)
- Pseudomonas fluorescens (strain Pf0-1): moaA (Q3KAS8)
- Pseudomonas putida (strain ATCC 47054 / DSM 6125 / CFBP 8728 / NCIMB 11950 / KT2440): moaA (Q88E69)
- Pseudomonas putida (strain ATCC 700007 / DSM 6899 / JCM 31910 / BCRC 17059 / LMG 24140 / F1): moaA (A5VZZ2)
- Pseudomonas putida (strain GB-1): moaA (B0KST1)
- Pseudomonas putida (strain W619): moaA (B1JCW0)
- Pseudomonas savastanoi pv. phaseolicola (strain 1448A / Race 6) (Pseudomonas syringae pv. phaseolicola (strain 1448A / Race 6)): moaA (Q48HV8)
- Pseudomonas syringae pv. syringae (strain B728a): moaA (Q4ZU05)
- Pseudomonas syringae pv. tomato (strain ATCC BAA-871 / DC3000): moaA (Q882V6)
- Psychromonas ingrahamii (strain DSM 17664 / CCUG 51855 / 37): moaA (A1SWQ3)
- Pyrobaculum aerophilum (strain ATCC 51768 / DSM 7523 / JCM 9630 / CIP 104966 / NBRC 100827 / IM2): moaA (Q8ZYE5)
- Pyrococcus abyssi (strain GE5 / Orsay): moaA (Q9V2G2)
- Pyrococcus furiosus (strain ATCC 43587 / DSM 3638 / JCM 8422 / Vc1): moaA (Q8U4J5)
- Pyrococcus horikoshii (strain ATCC 700860 / DSM 12428 / JCM 9974 / NBRC 100139 / OT-3): moaA (O57854)
- Ralstonia nicotianae (strain ATCC BAA-1114 / GMI1000) (Ralstonia solanacearum): moaA (Q8Y0K4)
- Rhizobium etli (strain ATCC 51251 / DSM 11541 / JCM 21823 / NBRC 15573 / CFN 42): moaA (Q2K7L4)
- Rhizobium etli (strain CIAT 652): moaA (B3PQ08)
- Rhizobium leguminosarum bv. trifolii (strain WSM2304): moaA (B5ZRM8)
- Rhizobium meliloti (strain 1021) (Ensifer meliloti) (Sinorhizobium meliloti): moaA (Q92PB4)
- Rhodobacter capsulatus (Rhodopseudomonas capsulata): moaA (Q9X5W3)
- Rhodococcus jostii (strain RHA1): moaA (Q0S2N2)
- Rhodococcus opacus (strain B4): moaA (C1B1N5)
- Rhodopirellula baltica (strain DSM 10527 / NCIMB 13988 / SH1): moaA (Q7UT69)
- Rhodopseudomonas palustris (strain ATCC BAA-98 / CGA009): moaA (Q3V7S1)
- Rhodopseudomonas palustris (strain BisB5): moaA (Q139F2)
- Rhodopseudomonas palustris (strain TIE-1): moaA (B3QCQ7)
- Rippkaea orientalis (strain PCC 8801 / RF-1) (Cyanothece sp. (strain PCC 8801)): moaA (B7JWW6)
- Saccharolobus islandicus (strain L.S.2.15 / Lassen #1) (Sulfolobus islandicus): moaA (C3MR64)
- Saccharolobus islandicus (strain M.14.25 / Kamchatka #1) (Sulfolobus islandicus): moaA (C3MXF3)
- Saccharolobus islandicus (strain M.16.27) (Sulfolobus islandicus): moaA (C3MZ99)
- Saccharolobus islandicus (strain M.16.4 / Kamchatka #3) (Sulfolobus islandicus): moaA (C4KIH7)
- Saccharolobus islandicus (strain Y.G.57.14 / Yellowstone #1) (Sulfolobus islandicus): moaA (C3N7B9)
- Saccharolobus islandicus (strain Y.N.15.51 / Yellowstone #2) (Sulfolobus islandicus): moaA (C3NGB5)
- Saccharolobus solfataricus (strain ATCC 35092 / DSM 1617 / JCM 11322 / P2) (Sulfolobus solfataricus): moaA (Q980F0)
- Saccharophagus degradans (strain 2-40 / ATCC 43961 / DSM 17024): moaA (Q21I62)
- Salmonella agona (strain SL483): moaA (B5F079)
- Salmonella dublin (strain CT_02021853): moaA (B5FP68)
- Salmonella enteritidis PT4 (strain P125109): moaA (B5QX73)
- Salmonella gallinarum (strain 287/91 / NCTC 13346): moaA (B5R769)
- Salmonella heidelberg (strain SL476): moaA (B4TC55)
- Salmonella newport (strain SL254): moaA (B4SZK4)
- Salmonella paratyphi A (strain AKU_12601): moaA (B5BC24)
- Salmonella paratyphi A (strain ATCC 9150 / SARB42): moaA (Q5PG37)
- Salmonella paratyphi B (strain ATCC BAA-1250 / SPB7): moaA (A9MTH7)
- Salmonella paratyphi C (strain RKS4594): moaA (C0PWZ0)
- Salmonella schwarzengrund (strain CVM19633): moaA (B4TQU6)
- Salmonella typhi: moaA (P65387)
- Salmonella typhimurium (strain LT2 / SGSC1412 / ATCC 700720): moaA (P65386)
- Shewanella denitrificans (strain OS217 / ATCC BAA-1090 / DSM 15013): moaA (Q12T28)
- Shigella boydii serotype 18 (strain CDC 3083-94 / BS512): moaA (B2TVE9)
- Shigella boydii serotype 4 (strain Sb227): moaA (Q324B1)
- Shigella dysenteriae serotype 1 (strain Sd197): moaA (Q32I50)
- Shigella flexneri: moaA (Q83S40)
- Shigella sonnei (strain Ss046): moaA (Q3Z403)
- Sinorhizobium medicae (strain WSM419) (Ensifer medicae): moaA (A6U9U3)
- Staphylococcus aureus (strain COL): moaA (Q5HDT9)
- Staphylococcus aureus (strain JH1): moaA (A6U3Z2)
- Staphylococcus aureus (strain JH9): moaA (A5IV50)
- Staphylococcus aureus (strain MRSA252): moaA (Q6GEG6)
- Staphylococcus aureus (strain MSSA476): moaA (Q6G754)
- Staphylococcus aureus (strain MW2): moaA (P65389)
- Staphylococcus aureus (strain Mu3 / ATCC 700698): moaA (A7X5J1)
- Staphylococcus aureus (strain Mu50 / ATCC 700699): moaA (Q931G4)
- Staphylococcus aureus (strain N315): moaA (P65388)
- Staphylococcus aureus (strain NCTC 8325 / PS 47): moaA (P69848)
- Staphylococcus aureus (strain Newman): moaA (A6QJA8)
- Staphylococcus aureus (strain USA300 / TCH1516): moaA (A8Z366)
- Staphylococcus aureus (strain USA300): moaA (Q2FEM4)
- Staphylococcus aureus (strain bovine RF122 / ET3-1): moaA (Q2YYS8)
- Staphylococcus carnosus (strain TM300): moaA (Q9ZIM6)
- Staphylococcus epidermidis (strain ATCC 12228 / FDA PCI 1200): moaA (Q8CNE6)
- Staphylococcus epidermidis (strain ATCC 35984 / DSM 28319 / BCRC 17069 / CCUG 31568 / BM 3577 / RP62A): moaA (Q5HLY1)
- Staphylococcus haemolyticus (strain JCSC1435): moaA (Q4L8D2)
- Staphylococcus saprophyticus subsp. saprophyticus (strain ATCC 15305 / DSM 20229 / NCIMB 8711 / NCTC 7292 / S-41): moaA (Q49ZI6)
- Stenotrophomonas maltophilia (strain K279a): moaA (B2FUM0)
- Stenotrophomonas maltophilia (strain R551-3): moaA (B4SL67)
- Streptomyces coelicolor (strain ATCC BAA-471 / A3(2) / M145): moaA (Q9RJ47)
- Sulfolobus acidocaldarius (strain ATCC 33909 / DSM 639 / JCM 8929 / NBRC 15157 / NCIMB 11770): moaA (Q4J8T0)
- Sulfurimonas denitrificans (strain ATCC 33889 / DSM 1251) (Thiomicrospira denitrificans (strain ATCC 33889 / DSM 1251)): moaA (Q30P92)
- Sulfurisphaera tokodaii (strain DSM 16993 / JCM 10545 / NBRC 100140 / 7) (Sulfolobus tokodaii): moaA (Q971H1)
- Sulfurovum sp. (strain NBC37-1): moaA (A6Q6R2)
- Synechococcus elongatus (strain ATCC 33912 / PCC 7942 / FACHB-805) (Anacystis nidulans R2): moaA (Q56211)
- Synechococcus sp. (strain ATCC 27144 / PCC 6301 / SAUG 1402/1) (Anacystis nidulans): moaA (Q5N5F7)
- Synechococcus sp. (strain CC9605): moaA (Q3AGB7)
- Synechococcus sp. (strain CC9902): moaA (Q3AVP9)
- Synechococcus sp. (strain JA-2-3B'a(2-13)) (Cyanobacteria bacterium Yellowstone B-Prime): moaA (Q2JI46)
- Synechococcus sp. (strain WH7803): moaA (Q9EYN8)
- Synechocystis sp. (strain ATCC 27184 / PCC 6803 / Kazusa): moaA (Q55369)
- Syntrophomonas wolfei subsp. wolfei (strain DSM 2245B / Goettingen): moaA (Q0AVU6)
- Thermococcus kodakarensis (strain ATCC BAA-918 / JCM 12380 / KOD1) (Pyrococcus kodakaraensis (strain KOD1)): moaA (Q5JHN5)
- Thermodesulfovibrio yellowstonii (strain ATCC 51303 / DSM 11347 / YP87): moaA (B5YJ09)
- Thermoplasma acidophilum (strain ATCC 25905 / DSM 1728 / JCM 9062 / NBRC 15155 / AMRC-C165): moaA (Q9HKZ7)
- Thermoplasma volcanium (strain ATCC 51530 / DSM 4299 / JCM 9571 / NBRC 15438 / GSS1): moaA (Q979T0)
- Tolumonas auensis (strain DSM 9187 / NBRC 110442 / TA 4): moaA (C4LFK3)
- Trichodesmium erythraeum (strain IMS101): moaA (Q119N9)
- Trichormus variabilis (strain ATCC 29413 / PCC 7937) (Anabaena variabilis): moaA (Q3MC34)
- Vibrio atlanticus (strain LGP32) (Vibrio splendidus (strain Mel32)): moaA (B7VLU4)
- Vibrio cholerae serotype O1 (strain ATCC 39315 / El Tor Inaba N16961): moaA (Q9KT81)
- Vibrio cholerae serotype O1 (strain ATCC 39541 / Classical Ogawa 395 / O395): moaA (A5F2Q5)
- Vibrio cholerae serotype O1 (strain M66-2): moaA (C3LTS1)
- Vibrio parahaemolyticus serotype O3:K6 (strain RIMD 2210633): moaA (Q87MY0)
- Vibrio vulnificus (strain CMCP6): moaA (Q8D894)
- Vibrio vulnificus (strain YJ016): moaA (Q7MM75)
- Xanthomonas campestris pv. campestris (strain 8004): moaA (Q4URN0)
- Xanthomonas campestris pv. campestris (strain ATCC 33913 / DSM 3586 / NCPPB 528 / LMG 568 / P 25): moaA (Q8PBX1)
- Xanthomonas campestris pv. campestris (strain B100): moaA (B0RTE0)
- Xanthomonas citri pv. citri (strain 306): moaA (Q8PNH1)
- Yersinia pestis: moaA (Q8ZGW5)

This is EC 4.1.99.22, GTP 3',8-cyclase.
Class: Lyases (EC 4.-.-.-) > Carbon-carbon lyases (EC 4.1.-.-) > Other carbon-carbon lyases (EC 4.1.99.-)
Comments:
- The enzyme catalyzes an early step in the biosynthesis of the molybdenum cofactor (MoCo).
- The enzyme belongs to the superfamily of radical S-adenosyl-L-methionine (radical SAM) enzymes.
- Formerly EC 4.1.99.18.
